Sco-GEM: Valine, leucine and isoleucine biosynthesis
Organism: Streptomyces coelicolor A3(2)
5 reactions and 4 genes.
The model file names no subsystems; reactions are grouped by the subsystem or pathway that their identifiers have in BiGG, VMH, KEGG or MetaCyc, so a group may be only a fragment of its pathway.

1. (R)-2-Methylmalate hydro-lyase (2-methylmaleate-forming), EC 4.2.1.35
   (R)-2-Methylmalate <=> 2-Methylmaleate + H2O  (cytoplasm)
   Genes: leuC and leuD

2. (S)-2-Aceto-2-hydroxybutanoate:NADP+ oxidoreductase (isomerizing), EC 5.4.99.3
   (S)-2-Aceto-2-hydroxybutanoate <=> (R)-3-Hydroxy-3-methyl-2-oxopentanoate  (cytoplasm)
   Genes: SCO5514 or SCO7154

3. (R)-2,3-Dihydroxy-3-methylpentanoate:NADP+ oxidoreductase (isomerizing), EC 1.1.1.86
   (R)-2,3-Dihydroxy-3-methylpentanoate + Nicotinamide adenine dinucleotide phosphate <=> (R)-3-Hydroxy-3-methyl-2-oxopentanoate + H+ + Nicotinamide adenine dinucleotide phosphate - reduced  (cytoplasm)
   Genes: SCO5514 or SCO7154

4. (R)-2,3-Dihydroxy-3-methylbutanoate:NADP+ oxidoreductase (isomerizing), EC 1.1.1.86
   (R)-2,3-Dihydroxy-3-methylbutanoate + Nicotinamide adenine dinucleotide phosphate <=> 3-Hydroxy-3-methyl-2-oxobutanoic acid + H+ + Nicotinamide adenine dinucleotide phosphate - reduced  (cytoplasm)
   Genes: SCO5514 or SCO7154

5. (S)-2-Acetolactate methylmutase, EC 5.4.99.3
   (S)-2-Acetolactate <=> 3-Hydroxy-3-methyl-2-oxobutanoic acid  (cytoplasm)
   Genes: SCO5514 or SCO7154